One subsystem of Curated model of A. baumannii AYE (BioModels MODEL2406250007), a genome-scale metabolic model of Acinetobacter baumannii AYE: 1 reaction and 8 genes.

reaction | equation | compartment | EC | gene rule | PMID
PENACP | 6 Malonyl-[acyl-carrier protein] + 12 NADPH + Propanoyl-ACP -> 6 Acyl carrier protein + 6 CO2 + 12 NADP+ + Pentadecanoyl-ACP | cytosol | - | ABAYE_RS07935 or ABAYE_RS08850 or ABAYE_RS11380 or (ABAYE_RS14915 and ABAYE_RS16180 and ABAYE_RS14690 and ABAYE_RS12850 and ABAYE_RS08270) | -

Subsystem: Fatty acid biosynthesis     (pentadecanoic acid; c15:0)